# PKA

Organism: Mesocricetus auratus
Source: iPTMnet
Note: the organism is that of the substrates

Substrates (phosphorylation sites) (1):
- Cad (carbamoyl-phosphate synthetase 2, aspartate transcarbamylase, and dihydroorotase): S1406 (UniProt); PMID 9218000
